# Secondary Metabolites: cysteine biosynthesis from serine

Organism: Pseudomonas aeruginosa PAO1
Source: PAMDB

## Proteins
Phosphoserine aminotransferase (serC, PA3167)

## Metabolites
Coenzyme A; Phosphate; NADH; L-Serine; Oxoglutaric acid; Water; NADP; NADPH; O-Acetylserine; Hydrogen sulfide; Acetic acid; Hydrogen Ion; L-Cysteine; 3-Phosphoglyceric acid; NAD; Phosphohydroxypyruvic acid; Acetyl-CoA; L-Glutamic acid